BirA regulon
Shewanella oneidensis MR-1, RegPrecise 3

Biological process: Biotin biosynthesis
Effector: Biotin
Regulator family: BirA
Regulator locus tag: SO_0214
Regulog: BirA - Shewanellaceae
Regulator type: Transcription factor
Regulation mode: repressor
Size: 2 genes in 2 operons
Method: comparative genomics reconstruction; positions are relative to the first gene's start codon

Regulated operons:
- bioB. Site: TGGTAAACC-(15)-CGTTGACAG at -89 (score 7.8). Genes: bioB (SO_2740): Biotin synthase (EC 2.8.1.6).
- bioA. Site: CTGTCAACG-(15)-GGTTTACCA at -66 (score 7.8). Genes: bioA (SO_2741): Adenosylmethionine-8-amino-7-oxononanoate aminotransferase (EC 2.6.1.62).
